Pathway: molybdopterin biosynthesis
Organism: Yersinia pestis bv. Antiqua (strain Angola)

Class: Cofactor biosynthesis

Member: Cyclic pyranopterin monophosphate synthase, gene moaC (YpAngola_A1435), UniProt A9R3D8, EC 4.6.1.17
  (8S)-3',8-cyclo-7,8-dihydroguanosine 5'-triphosphate = cyclic pyranopterin phosphate + diphosphate [RHEA:49580]
  Evidence for the pathway: by sequence model
